SynGO synapse annotation of Erbin
GO-CAM causal activity model. Organism: Mus musculus.
Rationale: Fig.3 "Notably, Erbin was enriched in puncta in dendritic shafts of interneurons (Supplementary Fig. 2b), suggesting localization in postsynaptic compartments. We observed PSD95 co-staining in 88.2 ± 2.3% of Erbin-positive puncta (Fig. 3a), indicating that the majority of Erbin puncta are localized at excitatory synapses. " ... "Together, these observations suggest that Erbin is localized in the postsynaptic compartments of excitatory synapses in GABAergic neurons ". Experimental description: erbin-/- and erbinΔC/ΔC mice were described previously27. Gad67-GFP mice were from Y. Yanagawa28. Mice (five in a cage) were housed in a room with a 12-h light/dark cycle with access to food and water ad libitum. Animal experiments were approved by the institutional animal care and use committee of the Georgia Regents University. Unless otherwise indicated, control mice are wild-type littermates.
Gene products: Erbin

Annotated activities:
1. activity of Erbin [cell-based assay, confocal microscopy, immunodetection assay: PMID 23354328]
   occurs in: postsynapse (part of glutamatergic synapse (part of hippocampal formation)) [PMID 23354328]